Data on one enzyme class from the literature (BRENDA) (part 1 of 2)
Reaction: an (R)-2-hydroxycarboxylate + NAD+ = a 2-oxocarboxylate + NADH + H+

Huang, T.; Yang, W.; Pereira, A.C.; Craigen, W.J.; Shih, V.E. Cloning and characterization of a putative human D-2-hydroxyacid dehydrogenase in chromosome 9q (2000), Biochem. Biophys. Res. Commun., 268, 298-301.
Organisms: Homo sapiens
Source tissue: brain; heart; kidney; liver (most abundant expression); lung; pancreas; placenta; skeletal muscle
Cloning: expressed in Escherichia coli

Bonete, M.J.; Ferrer, J.; Pire, C.; Penades, M.; Ruiz, J.L. 2-Hydroxyacid dehydrogenase from Haloferax mediteranii, a D-isomer-specific member of the 2-dehydrogenase family (2000), Biochimie, 82, 1143-1150.
Organisms: Haloferax mediterranei, Haloferax mediterranei R4, ATCC 33500
Substrates and products: 2-oxobutyrate + NADH + H+ <=> D-2-hydroxybutyrate + NAD+ (55% activity compared to pyruvate) [Haloferax mediterranei, Haloferax mediterranei R4, ATCC 33500]; 2-oxoisocaproate + NADH + H+ <=> L-2-hydroxyisocaproate + NAD+ (29% activity compared to pyruvate) [Haloferax mediterranei, Haloferax mediterranei R4, ATCC 33500]; D-2-hydroxybutyrate + NAD+ <=> 2-oxobutyrate + NADH + H+ [Haloferax mediterranei, Haloferax mediterranei R4, ATCC 33500]; D-lactate + NAD+ <=> pyruvate + NADH + H+ [Haloferax mediterranei]; L-2-hydroxycaproate + NAD+ <=> 2-oxocaproate + NADH + H+ [Haloferax mediterranei]; no significant activity with L-lactate, L-2-hydroxybutyrate, L-hydroxyisocaproate, phenylpyruvate, 2-oxomethyl-n-valerate, and 2-oxoisovalerate [Haloferax mediterranei, Haloferax mediterranei R4, ATCC 33500]; pyruvate + NADH + H+ <=> D-lactate + NAD+ (100% activity) [Haloferax mediterranei, Haloferax mediterranei R4, ATCC 33500]
Cofactors: NAD+ (the enzyme is strictly NAD+-dependent) [Haloferax mediterranei]
Metals and ions: NaCl (maximum activity in the presence of 4 M NaCl) [Haloferax mediterranei]
KM: 0.05 mM for NADH (with 2-oxobutyrate as cosubstrate, in 0.1 M glycine-NaOH buffer, pH 9.0, 4 M NaCl, at 52°C) [Haloferax mediterranei]; 0.086 mM for NADH (with 2-oxoisocaproate as cosubstrate, in 0.1 M glycine-NaOH buffer, pH 9.0, 4 M NaCl, at 52°C) [Haloferax mediterranei]; 0.096 mM for NADH (with pyruvate as cosubstrate, in 0.1 M glycine-NaOH buffer, pH 9.0, 4 M NaCl, at 52°C) [Haloferax mediterranei]; 0.14 mM for D-lactate (in 0.1 M acetate buffer, pH 5.0, 4 M NaCl, at 52°C) [Haloferax mediterranei]; 0.36 mM for 2-oxobutyrate (in 0.1 M glycine-NaOH buffer, pH 9.0, 4 M NaCl, at 52°C) [Haloferax mediterranei]; 0.56 mM for pyruvate (in 0.1 M glycine-NaOH buffer, pH 9.0, 4 M NaCl, at 52°C) [Haloferax mediterranei]; 2.3 mM for 2-oxoisocaproate (in 0.1 M glycine-NaOH buffer, pH 9.0, 4 M NaCl, at 52°C) [Haloferax mediterranei]
Specific activity: 0.427 µmol/min/mg (with 2-oxoisocaproate as substrate, in 0.1 M glycine-NaOH buffer, pH 9.0, 4 M NaCl, at 52°C) [Haloferax mediterranei]; 0.799 µmol/min/mg (with 2-oxobutyrate as substrate, in 0.1 M glycine-NaOH buffer, pH 9.0, 4 M NaCl, at 52°C) [Haloferax mediterranei]; 1.462 µmol/min/mg (with pyruvate as substrate, in 0.1 M glycine-NaOH buffer, pH 9.0, 4 M NaCl, at 52°C) [Haloferax mediterranei]
Subunits: homodimer (2 * 59500, CTAB-PAGE) [Haloferax mediterranei]; homodimer (2 * 62900, SDS-PAGE) [Haloferax mediterranei]
Molecular weight: 59500 Da (2 * 59500, CTAB-PAGE) [Haloferax mediterranei]; 62900 Da (2 * 62900, SDS-PAGE) [Haloferax mediterranei]; 101400 Da (gel filtration) [Haloferax mediterranei]
pH optimum: 5 (optimum pH for reaction with pyruvate or 2-oxobutyrate) [Haloferax mediterranei]; 7.5-8.5 (optimum pH values for reaction with 2-oxoisocaproate) [Haloferax mediterranei]
pH range: 5-9 [Haloferax mediterranei]
Temperature optimum: 52 °C [Haloferax mediterranei]
Temperature range: 65-75 °C (above 60°C there is a pronounced activity decrease, while there is nearly no activity at 75°C) [Haloferax mediterranei]
Purification: Sepharose column chromatography, DEAE-cellulose column chromatography, Q-Sepharose column chromatography, Sephacryl S-300 gel filtration, and Sephadex G25 gel filtration [Haloferax mediterranei]

Wada, Y.; Iwai, S.; Tamura, Y.; Ando, T.; Shinoda, T.; Arai, K.; Taguchi, H. A new family of D-2-hydroxyacid dehydrogenases that comprises D-mandelate dehydrogenases and 2-ketopantoate reductases (2008), Biosci. Biotechnol. Biochem., 72, 1087-1094.
Organisms: Enterococcus faecalis
Substrates and products: (R)-mandelate + NAD+ -> phenylglyoxylate + NADH + H+ (Vmax/KM is less than 1% compared to 4-methyl-2-oxopentanoate); 2-oxo-3-phenylpropanoate + NADH + H+ -> 2-hydroxy-3-phenylpropanoate + NAD+ (Vmax/KM is 1.9% compared to 4-methyl-2-oxopentanoate); 2-oxobutanoate + NADH + H+ -> 2-hydroxybutanoate + NAD+ (Vmax/KM is less than 1% compared to 4-methyl-2-oxopentanoate); 2-oxohexanoate + NADH + H+ -> 2-hydroxyhexanoate + NAD+ (Vmax/KM is 3% compared to 4-methyl-2-oxopentanoate); 2-oxopentanoate + NADH + H+ -> 2-hydroxypentanoate + NAD+ (Vmax/KM is 10.6% compared to 4-methyl-2-oxopentanoate); 3-methyl-2-oxobutanoate + NADH + H+ -> 3-methyl-2-hydroxybutanoate + NAD+ (Vmax/KM is 56% compared to 4-methyl-2-oxopentanoate); 4-methyl-2-oxopentanoate + NADH + H+ -> 4-methyl-2-hydroxypentanoate + NAD+ (highest Vmax/Km value of all substrates tested); the recombinant enzyme exhibits high catalytic activity toward various 2-oxoacid substrates with bulky hydrophobic side chains, particularly C3-branched substrates such as benzoylformate and 2-oxoisovalerate; phenylglyoxylate + NADH + H+ -> hydroxy(phenyl)acetic acid + NAD+ (Vmax/KM is 54% compared to 4-methyl-2-oxopentanoate)
Cofactors: NAD+ (strict coenzyme specificity for NADH and NAD+); NADH (strict coenzyme specificity for NADH and NAD+)
KM: 0.13 mM for 4-methyl-2-oxopentanoate (pH 7.5, 30°C); 0.18 mM for 3-methyl-2-oxobutanoate (pH 7.5, 30°C); 0.25 mM for phenylglyoxylate (pH 7.5, 30°C); 0.3 mM for 2-oxopentanoate (pH 7.5, 30°C); 0.9 mM for (R)-mandelate (pH 7.5, 30°C); 1.5 mM for 2-Oxohexanoate (pH 7.5, 30°C); 5.7 mM for 2-oxo-3-phenylpropanoate (pH 7.5, 30°C); 9.5 mM for 2-oxobutanoate (pH 7.5, 30°C)
Subunits: x * 40000, SDS-PAGE; x * 34331, calculated from nucleotide sequence
Molecular weight: 34331 Da (x * 34331, calculated from nucleotide sequence); 40000 Da (x * 40000, SDS-PAGE)
pH optimum: 7.5 (assay at)
Temperature optimum: 30 °C (assay at)
Cloning: expression in Escherichia coli

Domenech, J.; Baker, P.; Sedelnikova, S.; Rodgers, H.; Rice, D.; Ferrer, J. Crystallization and preliminary X-ray analysis of D-2-hydroxyacid dehydrogenase from Haloferax mediterranei (2009), Acta Crystallogr. Sect. F, 65, 415-418.
Organisms: Haloferax mediterranei, Haloferax mediterranei ATCC 335500
Substrates and products: 2-oxocarboxylate + NADH + H+ <=> (R)-2-hydroxycarboxylate + NAD+ [Haloferax mediterranei, Haloferax mediterranei ATCC 335500]
Subunits: x * 33000, SDS-PAGE [Haloferax mediterranei]
Molecular weight: 33000 Da (x * 33000, SDS-PAGE) [Haloferax mediterranei]
Crystal structure: hanging drop vapor diffusion method, using 2.0-3.5 M ammonium sulfate or 14-26% PEG 3350 as precipitant [Haloferax mediterranei]
Cloning: expressed in Escherichia coli BL21(DE3) cells [Haloferax mediterranei]

Chambellon, E.; Rijnen, L.; Lorquet, F.; Gitton, C.; Van Hylckama Vlieg, J.; Wouters, J.; Yvon, M. The D-2-hydroxyacid dehydrogenase incorrectly annotated PanE is the sole reduction system for branched-chain 2-keto acids in Lactococcus lactis (2009), J. Bacteriol., 191, 873-881.
Organisms: Lactococcus cremoris, Lactococcus cremoris TIL46, Lactococcus lactis, Lactococcus lactis IL1403
Substrates and products: 2-formylbutanethioate + NADH + H+ -> ? (i.e. 2-ketomethylthiobutyrate) [Lactococcus cremoris, Lactococcus cremoris TIL46]; 2-oxobutyrate + NADH + H+ <=> ? + NAD+ [Lactococcus lactis, Lactococcus lactis IL1403]; 2-oxocaproate + NADH + H+ <=> ? + NAD+ [Lactococcus lactis, Lactococcus lactis IL1403]; 2-oxoisocaproate + NADH + H+ <=> ? + NAD+ [Lactococcus lactis, Lactococcus lactis IL1403]; 2-oxoisovalerate + NADH + H+ <=> ? + NAD+ [Lactococcus lactis]; 2-oxomethylthiobutyrate + NADH + H+ <=> ? + NAD+ [Lactococcus lactis]; 2-oxomethylvalerate + NADH + H+ <=> ? + NAD+ [Lactococcus lactis]; 2-oxovalerate + NADH + H+ <=> ? + NAD+ [Lactococcus lactis]; 3-methyl-2-oxobutanoate + NADH + H+ -> 2-hydroxy-3-methylbutanoate + NAD+ (i.e.2-oxoisovalerate) [Lactococcus cremoris, Lactococcus cremoris TIL46]; 3-methyl-2-oxopentanoate + NADH + H+ -> 2-hydroxy-3-methylpentanoate + NAD+ (i.e. 2-oxomethylvalerate) [Lactococcus cremoris, Lactococcus cremoris TIL46]; 4-methyl-2-oxopentanoate + NADH + H+ <=> (R)-2-hydroxy-4-methylpentanoate + NAD+ (i.e. 2-oxoisocaproate. The apparent Vmax/Km ratio for the reverse reaction is about 0.5% of that for the forward reaction; product: i.e. (R)-2-hydroxyisocaproate) [Lactococcus cremoris, Lactococcus cremoris TIL46]; benzoylformate + NADH + H+ -> ? [Lactococcus cremoris, Lactococcus cremoris TIL46]; benzoylformate + NADH + H+ <=> ? + NAD+ [Lactococcus lactis]; D-mandelate + NADH + H+ <=> ? + NAD+ [Lactococcus lactis]; DL-2-hydroxyisocaproate + NADH + H+ <=> ? + NAD+ [Lactococcus lactis]; the enzyme accepts D-2-hydroxyacids but not L-2-hydroxyacids and shows no NADP-dependent 2-ketopantoate reductase activity. No reactions are observed with 10 mM L-2-hydroxyisocaproate and 1 mM NAD+, 10 mM pyruvate and 0.3 mM NADH, 10 mM 2-oxooisocaproate and 0.3 mM NADPH, and 10 mM 2-oxopantoate and 0.3 mM NADH or NADPH [Lactococcus lactis, Lactococcus lactis IL1403]; phenylpyruvate + NADH + H+ <=> ? + NAD+ [Lactococcus lactis, Lactococcus lactis IL1403]; phenylpyruvate + NADH + H+ -> phenyllactate + NAD+ [Lactococcus cremoris]
Cofactors: NADH (NADH is the exclusive coenzyme) [Lactococcus lactis]; NADH (NADPH shows no activity as cosubstrate) [Lactococcus cremoris]
Activators (+): dithiothreitol (154% activity at 20 mM) [Lactococcus lactis]; dithiothreitol (20 mM, 1.5fold activation) [Lactococcus cremoris]; EDTA (160% activity at 10 mM) [Lactococcus lactis]; EDTA (10 mM, 1.6fold activation) [Lactococcus cremoris]
Inhibitors (-): Ca2+ (72% residual activity at 1 mM) [Lactococcus lactis]; CaCl2 (1 mM, 28% inhibition) [Lactococcus cremoris]; Cu2+ (complete inhibition at 0.1 mM) [Lactococcus lactis]; CuSO4 (0.1 mM, complete inhibition) [Lactococcus cremoris]; DEPC (65% residual activity at 1 mM, 12% residual activity at 2 mM) [Lactococcus lactis]; diethyl dicarbonate (2 mM, 88% inhibition) [Lactococcus cremoris]; Hg2+ (complete inhibition at 0.1 mM) [Lactococcus lactis]; HgCl2 (0.1 mM, complete inhibition) [Lactococcus cremoris]; iodoacetamide (0.1 mM, 5% inhibition) [Lactococcus cremoris]; iodoacetamide (95% residual activity at 1 mM) [Lactococcus lactis]; Mg2+ (83% residual activity at 1 mM) [Lactococcus lactis]; MgCl2 (1 mM, 17% inhibition) [Lactococcus cremoris]
KM: 0.14 mM for NADH (at pH 7.0 and 37°C) [Lactococcus lactis]; 0.21 mM for 3-methyl-2-oxopentanoate (pH 7.0, 37°C) [Lactococcus cremoris]; 0.21 mM for 2-oxomethylvalerate (at pH 7.0 and 37°C) [Lactococcus lactis]; 0.29 mM for 3-methyl-2-oxobutanoate (pH 7.0, 37°C) [Lactococcus cremoris]; 0.29 mM for 2-oxoisovalerate (at pH 7.0 and 37°C) [Lactococcus lactis]; 0.3 mM for 4-methyl-2-oxopentanoate (pH 7.0, 37°C) [Lactococcus cremoris]; 0.3 mM for 2-oxoisocaproate (at pH 7.0 and 37°C) [Lactococcus lactis]; 0.53 mM for 2-oxovalerate (at pH 7.0 and 37°C) [Lactococcus lactis]; 1.26 mM for 2-formylbutanethioate (pH 7.0, 37°C) [Lactococcus cremoris]; 1.26 mM for 4-methylthio-2-oxobutanoate (at pH 7.0 and 37°C) [Lactococcus lactis]; 1.5 mM for benzoylformate (pH 7.0, 37°C) [Lactococcus cremoris]; 1.5 mM for benzoylformate (at pH 7.0 and 37°C) [Lactococcus lactis]; 2.4 mM for 2-oxocaproate (at pH 7.0 and 37°C) [Lactococcus lactis]; 3 mM for D-mandelate (at pH 7.0 and 37°C) [Lactococcus lactis]; 3 mM for DL-2-hydroxyisocaproate (at pH 7.0 and 37°C) [Lactococcus lactis]; 5.4 mM for phenylpyruvate (pH 7.0, 37°C) [Lactococcus cremoris]; 5.4 mM for phenylpyruvate (at pH 7.0 and 37°C) [Lactococcus lactis]
Function: malfunction (the inactivation of panE does not affect the total percentage of leucine degraded but totally prevents KIC reduction to 2-hydroxyisocaproate and slightly decreases the production of isovalerate) [Lactococcus lactis]; malfunction (the inactivation of panE does not affect the total percentage of leucine degraded but totally prevented 4-methyl-2-oxopentanoate reduction to 2-hydroxyisocaproate and slightly decreased the production of isovalerate) [Lactococcus cremoris]; metabolism (its probable physiological role is to regenerate the NAD+ necessary to catabolize branched-chain amino acids, leading to the production of ATP and aroma compounds responsible for the reduction of the 2-keto acids derived from leucine, isoleucine, and valine) [Lactococcus cremoris]
Subunits: dimer (2 * 36000, SDS-PAGE) [Lactococcus cremoris]; homodimer (2 * 34361, calculated from amino acid sequence) [Lactococcus lactis]; homodimer (2 * 36000, His-tagged fusion protein, SDS-PAGE) [Lactococcus lactis]
Molecular weight: 34361 Da (2 * 34361, calculated from amino acid sequence) [Lactococcus lactis]; 36000 Da (2 * 36000, SDS-PAGE) [Lactococcus cremoris]; 36000 Da (2 * 36000, His-tagged fusion protein, SDS-PAGE) [Lactococcus lactis]; 70000 Da (gel filtration) [Lactococcus lactis, Lactococcus cremoris]
pH optimum: 5.5-7 (forward reaction) [Lactococcus lactis]; 7 (assay at) [Lactococcus cremoris]; 9 (reverse reaction) [Lactococcus lactis]
pH range: 5-8 (activity is reduced by only about 10% at pH 5.0 and 8.0) [Lactococcus lactis]; 5.5-7 (reduction of 4-methyl-2-oxopentanoate) [Lactococcus cremoris]; 9 (oxidation of (R)-2-hydroxy-4-methylpentanoate) [Lactococcus cremoris]
Temperature optimum: 37 °C (assay at) [Lactococcus cremoris]; 55 °C [Lactococcus lactis, Lactococcus cremoris]
Temperature range: 37-55 °C (at 37°C, the activity reaches about 65% of peak activity at 55°C) [Lactococcus lactis]
pH stability: 5-8 (activity is reduced by about 10% at pH 5.0 and 8.0) [Lactococcus cremoris]
Storage: 4°C, concentrated enzyme solution at pH 7.0 (10.6 mg/ml), 3 months, without significant loss of activity [Lactococcus lactis]; 4°C, diluted enzyme solution at pH 7.0 (0.004 mg/ml), 1 h, 40% loss of activity [Lactococcus lactis]; 4°C, pH 7.0, concentrated enzyme solution (10.6 mg/ml) is stable for at least 2-3 months [Lactococcus cremoris]
Cloning: expressed in Escherichia coli Rosetta cells [Lactococcus lactis]; overexpression in Escherichia coli as His-tagged fusion protein [Lactococcus cremoris]

Taguchi, H.; Ohta, T. D-lactate dehydrogenase is a member of the D-isomer-specific 2-hydroxyacid dehydrogenase family: Cloning, sequencing, and expression in Escherichia coli of the D-lactate dehydrogenase gene of Lactobacillus plantarum (1991), J. Biol. Chem., 266, 12588-12594.
Organisms: Lactiplantibacillus plantarum, Lactiplantibacillus plantarum ATCC 8041
Substrates and products: 2-oxobutyrate + NADH + H+ -> ? [Lactiplantibacillus plantarum, Lactiplantibacillus plantarum ATCC 8041]; 2-oxocaproate + NADH + H+ -> ? [Lactiplantibacillus plantarum, Lactiplantibacillus plantarum ATCC 8041]; 2-oxoisocaproate + NADH + H+ -> ? [Lactiplantibacillus plantarum, Lactiplantibacillus plantarum ATCC 8041]; 2-oxoisovalerate + NADH + H+ -> ? [Lactiplantibacillus plantarum, Lactiplantibacillus plantarum ATCC 8041]; 2-oxovalerate + NADH + H+ -> ? [Lactiplantibacillus plantarum]; 3-hydroxypyruvate + NADH + H+ -> ? [Lactiplantibacillus plantarum]; phenylpyruvate + NADH + H+ -> ? [Lactiplantibacillus plantarum]; pyruvate + NADH + H+ -> lactate + NAD+ [Lactiplantibacillus plantarum, Lactiplantibacillus plantarum ATCC 8041]
KM: 1.2 mM for pyruvate (in 100 mM Tris-HC1 buffer, pH 8.0, at 30°C) [Lactiplantibacillus plantarum]; 2.9 mM for 3-hydroxypyruvate (in 100 mM Tris-HC1 buffer, pH 8.0, at 30°C) [Lactiplantibacillus plantarum]; 20 mM for phenylpyruvate (in 100 mM Tris-HC1 buffer, pH 8.0, at 30°C) [Lactiplantibacillus plantarum]; 28 mM for 2-oxobutyrate (in 100 mM Tris-HC1 buffer, pH 8.0, at 30°C) [Lactiplantibacillus plantarum]; 40 mM for 2-oxocaproate (in 100 mM Tris-HC1 buffer, pH 8.0, at 30°C) [Lactiplantibacillus plantarum]; 46 mM for 2-oxoisovalerate (in 100 mM Tris-HC1 buffer, pH 8.0, at 30°C) [Lactiplantibacillus plantarum]; 62 mM for 2-oxovalerate (in 100 mM Tris-HC1 buffer, pH 8.0, at 30°C) [Lactiplantibacillus plantarum]; 71 mM for 2-oxoisocaproate (in 100 mM Tris-HC1 buffer, pH 8.0, at 30°C) [Lactiplantibacillus plantarum]
Specific activity: 2.2 µmol/min/mg (crude extract, in 100 mM Tris-HC1 buffer, pH 8.0, at 30°C) [Lactiplantibacillus plantarum]; 170 µmol/min/mg (after 77fold purification, in 100 mM Tris-HC1 buffer, pH 8.0, at 30°C) [Lactiplantibacillus plantarum]
Subunits: homodimer (2 * 37000, SDS-PAGE) [Lactiplantibacillus plantarum]; homodimer (2 * 37183, calculated from amino acid sequence) [Lactiplantibacillus plantarum]
Molecular weight: 37000 Da (2 * 37000, SDS-PAGE) [Lactiplantibacillus plantarum]; 37183 Da (2 * 37183, calculated from amino acid sequence) [Lactiplantibacillus plantarum]
Cloning: expressed in Escherichia coli MV1184 cells [Lactiplantibacillus plantarum]
Purification: DEAE-cellulose DE32 column chromatography, AMP-Sepharose column chromatography, and Mono Q column chromatography [Lactiplantibacillus plantarum]

Niefind, K.; Hecht, H.J.; Schomburg, D. Crystallization and preliminary characterization of crystals of D-2-hydroxyisocaproate dehydrogenase from Lactobacillus casei (1994), J. Mol. Biol., 240, 400-402.
Organisms: Lacticaseibacillus paracasei
Crystal structure: vapor diffusion using ammonium sulfate as precipitant. The crystals belong to hexagonal space group type P6(3)22 with a = b = 134.1 A, c = 124.1 A and diffract X-rays to 3.0 A resolution. Packing considerations show that there are either one or two D-HicDH monomers in the asymmetric unit

Dengler, U.; Niefind, K.; Kiess, M.; Schomburg, D. Crystal structure of a ternary complex of D-2-hydroxyisocaproate dehydrogenase from Lactobacillus casei, NAD+ and 2-oxoisocaproate at 1.9 A resolution (1997), J. Mol. Biol., 267, 640-660.
Organisms: Lacticaseibacillus paracasei
Substrates and products: very low specificity regarding size and chemical constitution of the accepted D-2-hydroxycarboxylates
Subunits: homodimer (2 * 37000, SDS-PAGE)
Molecular weight: 37000 Da (2 * 37000, SDS-PAGE)
Crystal structure: hexagonal crystals of recombinant D-HicDH in the presence of NAD+ and 2-oxoisocaproate (4-methyl-2-oxopentanoate) are grown with ammonium sulfate as precipitating agent. The structure of the crystals is solved by molecular replacement and refined to a final R-factor of 19.6% for all measured X-ray reflections in the resolution range 1.9 A resolution
Cloning: expression in Escherichia coli

Tamura, Y.; Ohkubo, A.; Iwai, S.; Wada, Y.; Shinoda, T.; Arai, K.; Mineki, S.; Iida, M.; Taguchi, H. Two forms of NAD-dependent D-mandelate dehydrogenase in Enterococcus faecalis IAM 10071 (2002), Appl. Environ. Microbiol., 68, 947-951.
Organisms: Enterococcus faecalis
Substrates and products: (R)-mandelate + NAD+ -> phenylglyoxylate + NADH + H+ (Vmax/Km is 0.4% compared to 4-methyl-2-oxopentanoate); (R)-mandelate + NAD+ -> phenylglyoxylate + NADH + H+ (Vmax/Km is 1% compared to 4-methyl-2-oxopentanoate); 2-oxo-3-phenylpropanoate + NADH + H+ -> 2-hydroxy-3-phenylpropanoate + NAD+ (Vmax/KM is 1.9% compared to 4-methyl-2-oxopentanoate); 2-oxo-3-phenylpropanoate + NADH + H+ -> 2-hydroxy-3-phenylpropanoate + NAD+ (Vmax/Km is 2.7% compared to 4-methyl-2-oxopentanoate); 2-oxobutanoate + NADH + H+ -> 2-hydroxybutanoate + NAD+ (Vmax/Km is 0.25% compared to 4-methyl-2-oxopentanoate); 2-oxobutanoate + NADH + H+ -> 2-hydroxybutanoate + NAD+ (Vmax/KM is less than 1% compared to 4-methyl-2-oxopentanoate); 2-oxohexanoate + NADH + H+ -> 2-hydroxyhexanoate + NAD+ (Vmax/Km is 4.1% compared to 4-methyl-2-oxopentanoate); 2-oxohexanoate + NADH + H+ -> 2-hydroxyhexanoate + NAD+ (Vmax/Km is 5.1% compared to 4-methyl-2-oxopentanoate); 2-oxopentanoate + NADH + H+ -> 2-hydroxypentanoate + NAD+ (Vmax/Km is 5.8% compared to 4-methyl-2-oxopentanoate); 2-oxopentanoate + NADH + H+ -> 2-hydroxypentanoate + NAD+ (Vmax/Km is 7.6% compared to 4-methyl-2-oxopentanoate); 3-methyl-2-oxobutanoate + NADH + H+ -> 3-methyl-2-hydroxybutanoate + NAD+ (Vmax/Km is 51% compared to 4-methyl-2-oxopentanoate); 3-methyl-2-oxobutanoate + NADH + H+ -> 3-methyl-2-hydroxybutanoate + NAD+ (Vmax/Km is 85.7% compared to 4-methyl-2-oxopentanoate); 4-methyl-2-oxopentanoate + NADH + H+ -> 4-methyl-2-hydroxypentanoate + NAD+ (highest Vmax/Km value of all substrates tested); both enzymes (D-mandelate dehydrogenase D-ManDH1 and D-mandelate dehydrogenase D-ManDH2) exhibit no or very little activity toward small 2-ketoacid substrates, such as pyruvate, hydroxypyruvate, and 2-ketobutyrate, and much higher activity toward substrates with larger aliphatic or aromatic side chains. The two enzymes exhibit higher activity (smaller Km and larger Vmax) for 2-ketoacid substrates branched at the C3 or C4 position than for unbranched substrates; i.e., 2-ketoisovalerate and 2-ketoisocaproate are more favorable than 2-ketovalerate and 2-ketocaproate, respectively. Among aromatic substrates, the two enzymes preferr benzoylformate to phenylpyruvate by 9- and 17-fold, respectively; both enzymes (D-mandelate dehydrogenase D-ManDH1 and D-mandelate dehydrogenase D-ManDH2) exhibit no or very little activity toward small 2-oxoacid substrates, such as pyruvate, hydroxypyruvate, and 2-oxobutyrate, and much higher activity toward substrates with larger aliphatic or aromatic side chains. The two enzymes exhibit higher activity (smaller Km and larger Vmax) for 2-ketoacid substrates branched at the C3 or C4 position than for unbranched substrates; i.e., 2-oxoisovalerate and 2-oxoisocaproate are more favorable than 2-oxovalerate and 2-oxocaproate, respectively. Among aromatic substrates, the two enzymes prefer benzoylformate to phenylpyruvate by 9- and 17-fold, respectively; phenylglyoxylate + NADH + H+ -> hydroxy(phenyl)acetic acid + NAD+ (Vmax/Km is 16.7% compared to 4-methyl-2-oxopentanoate); phenylglyoxylate + NADH + H+ -> hydroxy(phenyl)acetic acid + NAD+ (Vmax/Km is 44% compared to 4-methyl-2-oxopentanoate)
Cofactors: NADH (NADH can not be replaced by NADPH in the benzoylformate reduction by D-mandelate dehydrogenase D-ManDH1 or D-ManDH2)
KM: 0.11 mM for 4-methyl-2-oxopentanoate (pH 7.5, 30°C, D-mandelate dehydrogenase D-ManDH2); 0.15 mM for 3-methyl-2-oxobutanoate (pH 7.5, 30°C, D-mandelate dehydrogenase D-ManDH2); 0.26 mM for phenylglyoxylate (pH 7.5, 30°C, D-mandelate dehydrogenase D-ManDH2); 0.4 mM for 2-oxopentanoate (pH 7.5, 30°C, D-mandelate dehydrogenase D-ManDH2); 0.6 mM for 2-Oxohexanoate (pH 7.5, 30°C, D-mandelate dehydrogenase D-ManDH2); 0.76 mM for (R)-mandelate (pH 7.5, 30°C, D-mandelate dehydrogenase D-ManDH2); 3.4 mM for 2-oxo-3-phenylpropanoate (pH 7.5, 30°C, D-mandelate dehydrogenase D-ManDH2); 4 mM for 2-oxobutanoate (pH 7.5, 30°C, D-mandelate dehydrogenase D-ManDH2)
Specific activity: 2.6 µmol/min/mg (pH 7.5, 30°C, D-mandelate dehydrogenase D-ManDH2); 3.7 µmol/min/mg (pH 7.5, 30°C, D-mandelate dehydrogenase D-ManDH1)
Subunits: x * 32000, SDS-PAGE, D-mandelate dehydrogenase D-ManDH1; x * 40000, SDS-PAGE, D-mandelate dehydrogenase D-ManDH2
Molecular weight: 32000 Da (x * 32000, SDS-PAGE, D-mandelate dehydrogenase D-ManDH1); 40000 Da (x * 40000, SDS-PAGE, D-mandelate dehydrogenase D-ManDH2); 110000 Da (gel filtration, D-mandelate dehydrogenase D-ManDH1); 130000 Da (gel filtration, D-mandelate dehydrogenase D-ManDH2)
pH optimum: 4.5 (maximal catalytic efficiency, D-mandelate dehydrogenase D-ManDH1); 4.5 (maximal catalytic efficiency, D-mandelate dehydrogenase D-ManDH2); 7.5 (assay at)
Temperature optimum: 30 °C (assay at); 30-40 °C (D-mandelate dehydrogenase D-ManDH1); 35-45 °C (D-mandelate dehydrogenase D-ManDH2)

Miyanaga, A.; Fujisawa, S.; Furukawa, N.; Arai, K.; Nakajima, M.; Taguchi, H. The crystal structure of D-mandelate dehydrogenase reveals its distinct substrate and coenzyme recognition mechanisms from those of 2-ketopantoate reductase (2013), Biochem. Biophys. Res. Commun., 439, 109-114.
Organisms: Enterococcus faecium
Variants: K187A (mutant has completely lost its activity)
Crystal structure: crystals are grown from a 1:1 mixture of a protein solution (10 mg/ml in 10 mM TrisHCl (pH 7.5)) and a reservoir solution (0.085 M HEPES-Na (pH 7.5), 0.17 M ammonium acetate and 22.5% PEG8000) using the hanging-drop vapor diffusion method at 25°C. The overall structure shows that the enzyme has a similar fold to 2-ketopantoate reductase, which catalyzes the conversion of 2-ketopantoate to D-pantoate using NADP+ as a coenzyme. They share conserved catalytic residues, indicating that D-mandelate dehydrogenase ManDH2 has the same reaction mechanism as 2-ketopantoate reductase. However, D-mandelate dehydrogenase ManDH2 exhibits significant structural variations in the coenzyme and substrate binding sites compared to 2-ketopantoate reductase. These structural observations can explain their different coenzyme and substrate specificities
Cloning: expression in Escherichia coli

Hummel, W.; Schütte, H.; Kula, M.-R. D-2-Hydroxyisocaproate dehydrogenase from Lactobacillus casei (1985), Appl. Microbiol. Biotechnol., 21, 7-15.
Organisms: Lacticaseibacillus paracasei
Substrates and products: 2-oxohexanoate + NADH + H+ <=> 2-hydroxyhexanoate + NAD+ (i.e. 2-oxocaproate); 2-oxopentanoate + NADH + H+ <=> 2-hydroxypentanoate + NAD+ (i.e. 2-oxovalerate); 4-methyl-2-oxopentanoate + NADH + H+ <=> (R)-2-hydroxy-4-methylpentanoate + NAD+ (i.e. 2-oxoisocaproate; product: i.e. (R)-2-hydroxyisocaproate); phenylpyruvate + NADH + H+ <=> phenyllactate + NAD+
Cofactors: NAD+ (with NADP+ no reaction was observed in concentrations up to 4.5 mM); NADH (rhe enzyme requires NADH as a coenzyme for the hydrogenation reaction, NADPH does not support the reaction in concentrations up to 0.1 mM)
Metals and ions: no influence on the enzymatic activity can be detected with Mg2+ and Ca2+ and only very weak effects with Cd2+, Co2+ , and Mn2+
Inhibitors (-): 1,10-phenanthroline (10 mM, decrease of 13% in the enzymatic activity); Hg2+ (0.1 mM, complete inhibition); the addition of citrate and EDTA (up to 10 mM) has no effect on the enzymatic activity. The addition of of iodoacetamide, KCN, 2-mercaptoethanol, dithiothreitol, and reduced glutathione in concentrations up to 20 mM has no effect
KM: 0.01 mM for NADH (pH 7.0, 25°C); 0.06 mM for 4-methyl-2-oxopentanoate (pH 7.0, 25°C); 0.11 mM for 2-oxopentanoate (pH 7.0, 25°C); 0.11 mM for 2-Oxohexanoate (pH 7.0, 25°C); 0.15 mM for phenylpyruvate (pH 7.0, 25°C); 0.5 mM for NAD+ (pH 7.0, 25°C)
Subunits: dimer (2 * 38000, SDS-PAGE)
Molecular weight: 38000 Da (2 * 38000, SDS-PAGE); 74000 Da (gel filtration)
pH optimum: 5.5-7 (reduction of 4-methyl-2-oxopentanoate); 7 (assay at); 8-9 (oxidation of (R)-2-hydroxy-4-methylpentanoate)
Temperature optimum: 25 °C (assay at); 50 °C
pH stability: 3.3-9.7 (6 weeks, more than 80% of the activity is recovered)
Thermal stability: 45 °C (60 min, 95% of the activity can be recovered); 50 °C (at temperatures above 50°C the stability of the enzyme decreases drastically)

Kallwass, H.K.W. Potential of R-2-hydroxyisocaproate dehydrogenase from Lactobacillus casei for stereospecific reductions (1992), Enzyme Microb. Technol., 14, 28-35.
Organisms: Lacticaseibacillus casei
Substrates and products: (R)-2-hydroxy-4-methylpentanoate + NAD+ <=> 4-methyl-2-oxopentanoate + NADH + H+ (i.e. (R)-2-hydroxyisocaproate; product: i.e. 2-oxoisocaproate); 2-hydroxyhexanoate + NAD+ <=> 2-oxohexanoate + NADH + H+; 2-hydroxyoctanoate + NAD+ <=> 2-oxooctanoate + NADH + H+; 2-hydroxypentanoate + NAD+ <=> 2-oxopentanoate + NADH + H+; 2-oxohexanoate + NADH + H+ <=> 2-hydroxyhexanoate + NAD+ (i.e. 2-oxovalerate); 2-oxooctanoate + NADH + H+ <=> 2-hydroxyoctanoate + NAD+; 2-oxopentanoate + NADH + H+ <=> 2-hydroxypentanoate + NAD+ (i.e. 2-oxocaproate); 3-(4-hydroxyphenyl)-2-oxopropanoate + NADH + H+ -> 2-hydroxy-3-(4-hydroxyphenyl)propanoate + NAD+; 4-methyl-2-oxopentanoate + NADH + H+ <=> (R)-2-hydroxy-4-methylpentanoate + NAD+ (i.e. 2-oxoisocaproate; product: i.e. (R)-2-hydroxyisocaproate); phenylpyruvate + NADH + H+ -> phenyllactate + NAD+
Cofactors: NADH
KM: 0.12 mM for 2-oxopentanoate (pH 7.0, temperature not specified in the publication); 0.12 mM for 2-oxooctanoate (pH 7.0, temperature not specified in the publication); 0.13 mM for 2-Oxohexanoate (pH 7.0, temperature not specified in the publication); 0.2 mM for phenylpyruvate (pH 7.0, temperature not specified in the publication); 0.4 mM for 4-methyl-2-oxopentanoate (pH 7.0, temperature not specified in the publication); 0.6 mM for 3-(4-hydroxyphenyl)-2-oxopropanoate (pH 7.0, temperature not specified in the publication); 1.6 mM for 2-Hydroxyoctanoate (pH 7.0, temperature not specified in the publication); 2.3 mM for (R)-2-hydroxy-4-methylpentanoate (pH 7.0, temperature not specified in the publication); 2.7 mM for 2-hydroxyhexanoate (pH 7.0, temperature not specified in the publication); 3.3 mM for 2-hydroxypentanoate (pH 7.0, temperature not specified in the publication)
kcat: 15 s-1 for 2-Hydroxyoctanoate (pH 7.0, temperature not specified in the publication); 24 s-1 for 2-hydroxypentanoate (pH 7.0, temperature not specified in the publication); 26 s-1 for 2-hydroxyhexanoate (pH 7.0, temperature not specified in the publication); 43 s-1 for (R)-2-hydroxy-4-methylpentanoate (pH 7.0, temperature not specified in the publication); 84 s-1 for 4-methyl-2-oxopentanoate (pH 7.0, temperature not specified in the publication); 139 s-1 for 2-Oxohexanoate (pH 7.0, temperature not specified in the publication); 197 s-1 for 2-oxopentanoate (pH 7.0, temperature not specified in the publication); 788 s-1 for 3-(4-hydroxyphenyl)-2-oxopropanoate (pH 7.0, temperature not specified in the publication); 968 s-1 for phenylpyruvate (pH 7.0, temperature not specified in the publication); 1200 s-1 for 2-oxooctanoate (pH 7.0, temperature not specified in the publication)
kcat/KM: 7.2 mM-1 s-1 for 2-hydroxypentanoate (pH 7.0, temperature not specified in the publication); 9.7 mM-1 s-1 for 2-hydroxyhexanoate (pH 7.0, temperature not specified in the publication); 18 mM-1 s-1 for (R)-2-hydroxy-4-methylpentanoate (pH 7.0, temperature not specified in the publication); 25 mM-1 s-1 for 2-Hydroxyoctanoate (pH 7.0, temperature not specified in the publication); 139 mM-1 s-1 for 2-oxooctanoate (pH 7.0, temperature not specified in the publication); 210 mM-1 s-1 for 4-methyl-2-oxopentanoate (pH 7.0, temperature not specified in the publication); 1100 mM-1 s-1 for 2-Oxohexanoate (pH 7.0, temperature not specified in the publication); 1300 mM-1 s-1 for 3-(4-hydroxyphenyl)-2-oxopropanoate (pH 7.0, temperature not specified in the publication); 1600 mM-1 s-1 for 2-oxopentanoate (pH 7.0, temperature not specified in the publication); 4800 mM-1 s-1 for phenylpyruvate (pH 7.0, temperature not specified in the publication)
pH optimum: 7 (assay at)
Cloning: overexpression in Escherichia coli
Application: synthesis (the enzyme can be utilized for preparation of enantiomerically pure (R)-2-hydroxy-4-methylpentanoate in 88% yield, using formate dehydrogenase recycling of the NADH coenzyme)

Enzyme: EC 1.1.1.345: D-2-hydroxyacid dehydrogenase (NAD+).
Class: Oxidoreductases > Acting on the CH-OH group of donors > With NAD+ or NADP+ as acceptor
Synonyms: D-2-HADH, D-2-hydroxyacid dehydrogenase, D-2-hydroxyisocaproate dehydrogenase, D-HicDH, D-isomer specific 2-hydroxyacid dehydrogenase, D-isomer specific NAD+-dependent 2-hydroxyacid dehydrogenase, D-isomer-specific 2-hydroxyacid dehydrogenase, D-lactate dehydrogenase, D-lactate:NAD+ oxidoreductase, D-malate dehydrogenases, D-mandelate dehydrogenase, D-ManDH1, D-ManDH2, D-MDH, D2-HDH, HdhD, Ldb1010, ldh1837, LEUM_1837, ManDH2, NAD-dependent D-2-hydroxyacid dehydrogenase, PanE, R-HicDH
KEGG pathways: Biosynthesis of secondary metabolites; Microbial metabolism in diverse environments; Phenylalanine metabolism; Propanoate metabolism; Pyruvate metabolism; Tropane, piperidine and pyridine alkaloid biosynthesis; Tyrosine metabolism; Ubiquinone and other terpenoid-quinone biosynthesis
MetaCyc pathways: 4-hydroxybenzoate biosynthesis I (eukaryotes); L-alanine degradation II (to D-lactate); L-alanine degradation VI (reductive Stickland reaction); L-leucine degradation IV (reductive Stickland reaction); L-phenylalanine degradation IV (mammalian, via side chain); L-phenylalanine degradation VI (reductive Stickland reaction); L-tyrosine degradation V (reductive Stickland reaction); heterolactic fermentation; mixed acid fermentation; pyruvate fermentation to (R)-lactate; rosmarinic acid biosynthesis I; superpathway of fermentation (Chlamydomonas reinhardtii); superpathway of glucose and xylose degradation; tropane alkaloids biosynthesis; vancomycin resistance I
BRENDA pathways: alanine metabolism
Huang 2000, Names used: D-2-HADH; D-2-hydroxyacid dehydrogenase; D-isomer specific NAD+-dependent 2-hydroxyacid dehydrogenase
Bonete 2000, Names used: NAD-dependent D-2-hydroxyacid dehydrogenase [Haloferax mediterranei]
Wada 2008, Names used: D-mandelate dehydrogenase (misleading); D-ManDH2
Domenech 2009, Names used: D-2-hydroxyacid dehydrogenase [Haloferax mediterranei]; D2-HDH [Haloferax mediterranei]
Chambellon 2009, Names used: D-2-hydroxyacid dehydrogenase [Lactococcus lactis]; D-HicDH [Lactococcus lactis]; HdhD [Lactococcus cremoris]; PanE [Lactococcus lactis]; PanE (formerly) [Lactococcus cremoris]
Taguchi 1991, Names used: D-isomer-specific 2-hydroxyacid dehydrogenase [Lactiplantibacillus plantarum]; D-lactate dehydrogenase [Lactiplantibacillus plantarum]; D-lactate:NAD+ oxidoreductase [Lactiplantibacillus plantarum]
Niefind 1994, Protein: P17584
Niefind 1994, Names used: D-2-hydroxyisocaproate dehydrogenase; D-HicDH
Dengler 1997, Protein: P17584
Dengler 1997, Names used: D-2-hydroxyisocaproate dehydrogenase; D-HicDH
Tamura 2002, Names used: D-mandelate dehydrogenase; D-mandelate dehydrogenase (misleading); D-ManDH1 (the strain contains at least two distinct forms of D-ManDH, the two apparent D-mandelate dehydrogenases are named D-ManDH1 and D-ManDH2 according to the order of their elution); D-ManDH2 (the strain contains at least two distinct forms of D-ManDH, the two apparent D-mandelate dehydrogenases are named D-ManDH1 and D-ManDH2 according to the order of their elution)
Miyanaga 2013, Protein: AWT83_06180;B1P95_08245;CUN04_09550;CYQ77_12020;DKP91_09695;GBM73_08440;HV480_00795;KYX88_01655;P6Z85_14490;pLG1-0150 (E3USM3)
Miyanaga 2013, Names used: D-mandelate dehydrogenase (misleading); ManDH2
Hummel 1985, Protein: P17584
Hummel 1985, Names used: D-2-hydroxyisocaproate dehydrogenase; HdhD
Kallwass 1992, Names used: R-HicDH